Pathway figure: Key immune and inflammatory responses in pSS
Paper: Understanding Sex Differences in Autoimmune Diseases: Immunologic Mechanisms. Yu Rin Kim, et al. Int J Mol Sci. 2025 Aug;26(15). PMC12346812, F6
Automatic matches of the figure's words to Homo sapiens gene names (unchecked): PDC, BTK, BCR, CD4, CD40, CD19

Caption: Key immune and inflammatory responses in pSS. Early activation of the innate immune system, particularly the IFN-I pathway, plays a central role in pSS. Activated pDCs by blood dendritic cell antigen 2 (BDCA2) secrete IFN-I and TNF family cytokines, including BAFF and APRIL, through the JAK-STAT pathway, initiating inflammatory responses. Autoreactive B cells, stimulated by BAFF and APRIL via BAFFR and TACI, and the Bruton’s tyrosine kinase (BTK) pathway, produce autoantibodies, with CD19 and CD20 contributing to B cell activation. These autoantibodies form immune complexes that sustain adaptive immune responses. B cells present antigens to Th cells via MHC-II and TCR-CD4 interactions, along with CD40-CD40L signaling. Activated Th cells secrete IL-12, promoting Th1 differentiation and IFN-γ production, which further enhances BAFF expression—creating a pathogenic feedback loop central to pSS. All one-way arrows indicate activation and forward progression along the pathway, bidirectional arrows represent interactions between components, and truncated lines indicate inhibition
